# MSLN
Type: protein
Organism: Homo sapiens
Identifier: Q13421
Protein name: Mesothelin

Curated causal relations that act on it:
1. TEAD1 (Transcriptional enhancer factor TEF-1) increases the expression of MSLN by transcriptional regulation (indirect).
  Evidence (PMID 17909009; Homo sapiens): The presence of TEF-1 was required for MSLN protein overexpression as determined by TEF-1 knockdown experiments.